Pathway figure: Comparison of biosynthetic pathways for the Beta-amino acid moieties of the C-1027 and KED chromophores featuring the MIO-containing aminomutases SgcC4 and KedY4
Paper: A new member of the 4-methylideneimidazole-5-one–containing aminomutase family from the enediyne kedarcidin biosynthetic pathway. Sheng-Xiong Huang, et al. Proc Natl Acad Sci U S A. 2013 May 14;110(20):8069-8074. PMC3657804, F1

Caption: Comparison of biosynthetic pathways for the β-amino acid moieties of the C-1027 and KED chromophores featuring the MIO-containing aminomutases SgcC4 and KedY4. Shown are proposed biosynthetic pathways for the (S)-3-chloro-5-hydroxy-β-tyrosine moiety of C-1027 from ʟ-tyrosine (A) and the (R)-2-aza-3-chloro-β-tyrosine moiety of KED from 2-aza-ʟ-tyrosine (B).
